Reaction: putrescine + CO2 + NH4(+) = N-carbamoylputrescine
Not balanced or not checked.
Compounds:
- putrescine (MNXM118; chebi:326268), C4H14N2, charge 2, SMILES [NH3+]CCCC[NH3+]
- CO2 (MNXM13; chebi:16526), CO2, charge 0, SMILES O=C=O
- NH4(+) (MNXM729302; chebi:28938), H4N, charge 1, SMILES [H][N+]([H])([H])[H]
- N-carbamoylputrescine (MNXM1243; chebi:58318), C5H14N3O, charge 1, SMILES NC(=O)NCCCC[NH3+]

The same reaction in each source database:
- ModelSEED: N-Carbamoylputrescine = CO2 + NH3 + Putrescine

Names: N-CARBAMOYLPUTRESCINE-AMIDASE-RXN; reac_510

Source identifiers: ModelSEED rxn30736
MetaNetX MNXR179380
